Reaction class: C2b-C2b:*-*:C2b+C2b-C2b+C2b; C2b-C2b:*-*:C2b+C2c-C2b+C2c; C2b-C4a:C2b+*-*+O4a:C2b-C2b
KEGG reaction class RC03076 (atom-type changes at the reaction centre, the different atoms and the matched atoms)

Substrate-product pairs:
- Zeaxanthin / (3R)-11-cis-3-Hydroxyretinal

Reactions:
- Zeaxanthin + Oxygen <=> (3R)-11-cis-3-Hydroxyretinal + (3R)-all-trans-3-Hydroxyretinal (R10192)
